A mathematical model

Component membrane
  values: V = -49.7094 millivolt, R = 8314.47 joule per kilomole kelvin, T = 310 kelvin, F = 96485.3 coulomb per mole, C = 4e-05 microF
  RTONF = R * T / F
  d(V)/dtime = (-(i_Na + i_CaL + i_to + i_Kr + i_f + i_st + i_K1 + i_NaCa + i_p + i_b + i_ACh)) / C
Component hyperpolarising_activated_current
  values: g_f = 0.001 microS
  i_f = y * g_f * (V - (-30))
Component hyperpolarising_activated_current_y_gate
  values: y = 0.0462303
  y_inf = 1 / (1 + exp((V + 83.19 - (-7.2) * ACh^0.69 / (1.26e-05^0.69 + ACh^0.69)) / 13.56))
  tau_y = 0.25 + 2 * exp((-(V + 70)^2) / 500)
  d(y)/dtime = (y_inf - y) / tau_y
Component rapid_delayed_rectifier_potassium_current
  values: g_Kr = 0.0035 microS
  E_K = RTONF * ln(Kc / Ki)
  i_Kr = g_Kr * (0.9 * paf + 0.1 * pas) * pik * (V - E_K)
Component rapid_delayed_rectifier_potassium_current_paf_gate
  values: paf = 0.192515
  paf_infinity = 1 / (1 + exp((V + 10.22) / (-8.5)))
  tau_paf = 1 / (17 * exp(0.0398 * V) + 0.211 * exp((-0.051) * V))
  d(paf)/dtime = (paf_infinity - paf) / tau_paf
Component rapid_delayed_rectifier_potassium_current_pas_gate
  values: pas = 0.0797183
  pas_infinity = 1 / (1 + exp((V + 10.22) / (-8.5)))
  tau_pas = 0.33581 + 0.90673 * exp((-(V + 10)^2) / 988.05)
  d(pas)/dtime = (pas_infinity - pas) / tau_pas
Component rapid_delayed_rectifier_potassium_current_pik_gate
  values: pik = 0.949024
  pik_infinity = 1 / (1 + exp((V + 4.9) / 15.14)) * (1 - 0.3 * exp((-V^2) / 500))
  alpha_pik = 92.01 * exp((-0.0183) * V)
  beta_pik = 603.6 * exp(0.00942 * V)
  tau_pik = 1 / (alpha_pik + beta_pik)
  d(pik)/dtime = (pik_infinity - pik) / tau_pik
Component time_independent_potassium_current
  values: g_K1 = 0 microS
  g_K1_prime = g_K1 * (0.5 + 0.5 / (1 + exp((V + 30) / 5)))
  i_K1 = g_K1_prime * (Kc / (Kc + 0.59))^3 * (V + 81.9) / (1 + exp(1.393 * (V + 81.9 + 3.6) / RTONF))
Component background_current
  values: g_b = 0.0012 microS, E_b = -22.5 millivolt
  i_b = g_b * (V - E_b)
Component sodium_potassium_pump
  values: I_p = 0.14268 nanoA
  i_p = I_p * (Nai / (5.64 + Nai))^3 * (Kc / (0.621 + Kc))^2 * 1.6 / (1.5 + exp((-(V + 60)) / 40))
Component sodium_calcium_exchange_current
  values: kNaCa = 2.14455 nanoA, Qci = 0.1369, Qn = 0.4315, Qco = 0, Kci = 0.0207 millimolar, K1ni = 395.3 millimolar, K2ni = 2.289 millimolar, K3ni = 26.44 millimolar, Kcni = 26.44 millimolar, K3no = 4.663 millimolar, K1no = 1628 millimolar, K2no = 561.4 millimolar, Kco = 3.663 millimolar
  do = 1 + Cao / Kco * (1 + exp(Qco * V / RTONF)) + Nao / K1no + Nao^2 / (K1no * K2no) + Nao^3 / (K1no * K2no * K3no)
  k32 = exp(Qn * V / (2 * RTONF))
  k23 = (Nao^2 / (K1no * K2no) + Nao^3 / (K1no * K2no * K3no)) * exp((-Qn) * V / (2 * RTONF)) / do
  k21 = Cao / Kco * exp((-Qco) * V / RTONF) / do
  k34 = Nao / (K3no + Nao)
  di = 1 + Casub / Kci * (1 + exp((-Qci) * V / RTONF) + Nai / Kcni) + Nai / K1ni + Nai^2 / (K1ni * K2ni) + Nai^3 / (K1ni * K2ni * K3ni)
  k41 = exp((-Qn) * V / (2 * RTONF))
  k14 = (Nai^2 / (K1ni * K2ni) + Nai^3 / (K1ni * K2ni * K3ni)) * exp(Qn * V / (2 * RTONF)) / di
  k12 = Casub / Kci * exp((-Qci) * V / RTONF) / di
  k43 = Nai / (K3ni + Nai)
  x1 = k41 * k34 * (k23 + k21) + k21 * k32 * (k43 + k41)
  x2 = k32 * k43 * (k14 + k12) + k41 * k12 * (k34 + k32)
  x3 = k14 * k43 * (k23 + k21) + k12 * k23 * (k43 + k41)
  x4 = k23 * k34 * (k14 + k12) + k14 * k21 * (k34 + k32)
  i_NaCa = kNaCa * (x2 * k21 - x1 * k12) / (x1 + x2 + x3 + x4)
Component fast_sodium_current
  values: g_Na = 0 microlitre per second
  E_Na = RTONF * ln(Nao / Nai)
  i_Na = g_Na * m^3 * (0.635 * h1 + 0.365 * h2) * Nao * V * F / RTONF * (exp((V - E_Na) / RTONF) - 1) / (exp(V / RTONF) - 1)
Component fast_sodium_current_m_gate
  values: m = 0.143642, delta_m = 1e-05 millivolt
  E0_m = V + 44.4
  alpha_m = {(-460) * (-12.673) / exp(E0_m / (-12.673)) if abs(E0_m) < delta_m; otherwise (-460) * E0_m / (exp(E0_m / (-12.673)) - 1)}
  beta_m = 18400 * exp(E0_m / (-12.673))
  d(m)/dtime = alpha_m * (1 - m) - beta_m * m
Component fast_sodium_current_h1_gate
  values: h1 = 0.024321
  alpha_h1 = 44.9 * exp((V + 66.9) / (-5.57))
  beta_h1 = 1491 / (1 + 323.3 * exp((V + 94.6) / (-12.9)))
  h1_inf = alpha_h1 / (alpha_h1 + beta_h1)
  tau_h1 = 0.03 / (1 + exp((V + 40) / 6)) + 0.00035
  d(h1)/dtime = (h1_inf - h1) / tau_h1
Component fast_sodium_current_h2_gate
  values: h2 = 0.0157156
  alpha_h2 = 44.9 * exp((V + 66.9) / (-5.57))
  beta_h2 = 1491 / (1 + 323.3 * exp((V + 94.6) / (-12.9)))
  h2_inf = alpha_h2 / (alpha_h2 + beta_h2)
  tau_h2 = 0.12 / (1 + exp((V + 60) / 2)) + 0.00295
  d(h2)/dtime = (h2_inf - h2) / tau_h2
Component L_type_calcium_current
  values: g_CaL = 0.009 microS, E_CaL = 62 millivolt
  i_CaL = g_CaL * d * (0.675 * f + 0.325 * f2) * (V - E_CaL) * (1 - i_ACh * ACh / (9e-05 + ACh) / 1)
Component L_type_calcium_current_d_gate
  values: d = 0.0017925, act_shift = -15 millivolt, slope_factor_act = -5 millivolt
  alpha_d = (-26.12) * (V + 35) / (exp((V + 35) / (-2.5)) - 1) + (-78.11) * V / (exp((-0.208) * V) - 1)
  beta_d = 10.52 * (V - 5) / (exp(0.4 * (V - 5)) - 1)
  d_inf = 1 / (1 + exp((V - (-3.2 + act_shift)) / slope_factor_act))
  tau_d = 1 / (alpha_d + beta_d)
  d(d)/dtime = (d_inf - d) / tau_d
Component L_type_calcium_current_f_gate
  values: f = 0.975551, inact_shift = -5 millivolt
  f_inf = 1 / (1 + exp((V - (-24 + inact_shift)) / 6.31))
  tau_f = 0.01 + 0.1539 * exp((-(V + 40)^2) / 185.67)
  d(f)/dtime = (f_inf - f) / tau_f
Component L_type_calcium_current_f2_gate
  values: f2 = 0.774394, inact_shift = -5 millivolt
  f2_inf = 1 / (1 + exp((V - (-24 + inact_shift)) / 6.31))
  tau_f2 = 0.06 + 0.48076 * 2.25 * exp((-(V - (-40))^2) / 138.04)
  d(f2)/dtime = (f2_inf - f2) / tau_f2
Component transient_outward_potassium_current
  values: g_to = 0 microS
  i_to = g_to * r * (0.45 * q_fast + 0.55 * q_slow) * (V - E_K)
  E_K = RTONF * ln(Kc / Ki)
Component transient_outward_potassium_current_r_gate
  values: r = 0.0296517
  d(r)/dtime = (r_infinity - r) / tau_r
  r_infinity = 1 / (1 + exp((V - 7.44) / (-16.4)))
  tau_r = 0.000596 + 0.003118 / (1.037 * exp(0.09 * (V + 30.61)) + 0.396 * exp((-0.12) * (V + 23.84)))
Component transient_outward_potassium_current_qfast_gate
  values: q_fast = 0.899732
  d(q_fast)/dtime = (qfast_infinity - q_fast) / tau_qfast
  qfast_infinity = 1 / (1 + exp((V + 33.8) / 6.12))
  tau_qfast = 0.01266 + 4.72716 / (1 + exp((V + 154.5) / 23.96))
Component transient_outward_potassium_current_qslow_gate
  values: q_slow = 0.190112
  d(q_slow)/dtime = (qslow_infinity - q_slow) / tau_qslow
  qslow_infinity = 1 / (1 + exp((V + 33.8) / 6.12))
  tau_qslow = 0.1 + 4 * exp((-(V + 65)^2) / 500)
Component sustained_outward_potassium_current
  values: E_st = -37.4 millivolt, g_st = 0.0001 microS
  i_st = g_st * qa * qi * (V - E_st)
Component sustained_outward_potassium_current_qa_gate
  values: qa = 0.476405
  d(qa)/dtime = (qa_infinity - qa) / tau_qa
  qa_infinity = 1 / (1 + exp((V - (-49.1)) / (-8.98)))
  alpha_qa = 1 / (0.15 * exp((-V) / 11) + 0.2 * exp((-V) / 700))
  beta_qa = 1 / (16 * exp(V / 8) + 15 * exp(V / 50))
  tau_qa = 0.001 / (alpha_qa + beta_qa)
Component sustained_outward_potassium_current_qi_gate
  values: qi = 0.542304
  d(qi)/dtime = (qi_infinity - qi) / tau_qi
  alpha_qi = 0.1504 / (3100 * exp(V / 13) + 700 * exp(V / 70))
  beta_qi = 0.1504 / (95 * exp((-V) / 10) + 50 * exp((-V) / 700)) + 0.000229 / (1 + exp((-V) / 5))
  qi_infinity = alpha_qi / (alpha_qi + beta_qi)
  tau_qi = 0.001 / (alpha_qi + beta_qi)
Component acetylcholine_sensitive_current
  values: g_ACh_max = 0.0198 microS, ACh = 0 millimolar, K_ACh = 0.00035 millimolar
  g_ACh = g_ACh_max * achf * achs * ACh^1.5 / (K_ACh^1.5 + ACh^1.5)
  i_ACh = g_ACh * Kc / (10 + Kc) * (V - E_K) / (1 + exp((V - E_K - 140) / (2.5 * RTONF)))
Component acetylcholine_sensitive_current_achf_gate
  values: achf = 0.55056, alpha_achf = 73.1 per second
  beta_achf = 120 / (1 + exp((-(V + 50)) / 15))
  d(achf)/dtime = alpha_achf * (1 - achf) - beta_achf * achf
Component acetylcholine_sensitive_current_achs_gate
  values: achs = 0.567277, alpha_achs = 3.7 per second
  beta_achs = 5.82 / (1 + exp((-(V + 50)) / 15))
  d(achs)/dtime = alpha_achs * (1 - achs) - beta_achs * achs
Component extracellular_sodium_concentration
  values: Nao = 140 millimolar
Component intracellular_sodium_concentration
  values: Nai = 8 millimolar
Component extracellular_calcium_concentration
  values: Cao = 2 millimolar
Component intracellular_calcium_concentration
  values: Cai = 0.00018497 millimolar, Casub = 0.000160311 millimolar, V_cell = 3.18872e-06 micrometre3, Ca_up = 1.11093 millimolar, Ca_rel = 0.29625 millimolar, P_rel = 1500 per second, K_up = 0.0006 millimolar, tau_tr = 0.06 second, f_TC = 0.0356473, f_TMC = 0.443317, f_TMM = 0.491719, f_CMi = 0.0723008, f_CMs = 0.0630771, f_CQ = 0.261431, f_CSL = 4.14977e-05
  i_diff = (Casub - Cai) / 4e-05
  i_up = 5 / (1 + K_up / Cai)
  i_tr = (Ca_up - Ca_rel) / tau_tr
  i_rel = P_rel * (Ca_rel - Casub) / (1 + (0.0012 / Casub)^2)
  d(Ca_up)/dtime = i_up - i_tr * V_rel / V_up
  V_up = 0.0116 * V_cell
  d(Ca_rel)/dtime = i_tr - i_rel - 10 * diff_f_CQ
  V_rel = 0.0012 * V_cell
  d(Cai)/dtime = (i_diff * V_sub - i_up * V_up) / Vi - (0.045 * diff_f_CMi + 0.031 * diff_f_TC + 0.062 * diff_f_TMC)
  d(Casub)/dtime = ((-(i_CaL - 2 * i_NaCa)) / (2 * F) + i_rel * V_rel) / V_sub - i_diff - 0.045 * diff_f_CMs - 0.031 / 1.2 * diff_f_CSL
  Vi = 0.46 * V_cell - V_sub
  V_sub = 0.01 * V_cell
  diff_f_TC = 88800 * Cai * (1 - f_TC) - 446 * f_TC
  d(f_TC)/dtime = diff_f_TC
  diff_f_TMC = 227700 * Cai * (1 - f_TMC - f_TMM) - 7.51 * f_TMC
  d(f_TMC)/dtime = diff_f_TMC
  diff_f_TMM = 2277 * 2.5 * (1 - f_TMC - f_TMM) - 751 * f_TMM
  d(f_TMM)/dtime = diff_f_TMM
  diff_f_CMi = 227700 * Cai * (1 - f_CMi) - 542 * f_CMi
  d(f_CMi)/dtime = diff_f_CMi
  diff_f_CMs = 227700 * Casub * (1 - f_CMs) - 542 * f_CMs
  d(f_CMs)/dtime = diff_f_CMs
  diff_f_CQ = 534 * Ca_rel * (1 - f_CQ) - 445 * f_CQ
  d(f_CQ)/dtime = diff_f_CQ
  diff_f_CSL = 0.001 * (115 * Casub * (1 - f_CSL) - 1000 * f_CSL)
  d(f_CSL)/dtime = diff_f_CSL
Component extracellular_potassium_concentration
  values: Kc = 5.4 millimolar
Component intracellular_potassium_concentration
  values: Ki = 140 millimolar

This is One-dimensional mathematical model of the atrioventricular node including atrio-nodal, nodal, and nodal-his cells (CellML model, repository ModelEngineering/ExplorerSB).

Publication: PMID 19843444

This CellML model runs in both COR and PCEnv to reproduce the published results. The units have been checked and they balance. This version of the CellML model represents the nodal (N) cell. The CellML model has been based on both the published paper and the original C++ code.
ABSTRACT: Mathematical models are a repository of knowledge as well as research and teaching tools. Although action potential models have been developed for most regions of the heart, there is no model for the atrioventricular node (AVN). We have developed action potential models for single atrio-nodal, nodal, and nodal-His cells. The models have the same action potential shapes and refractoriness as observed in experiments. Using these models, together with models for the sinoatrial node (SAN) and atrial muscle, we have developed a one-dimensional (1D) multicellular model including the SAN and AVN. The multicellular model has slow and fast pathways into the AVN and using it we have analyzed the rich behavior of the AVN. Under normal conditions, action potentials were initiated in the SAN center and then propagated through the atrium and AVN. The relationship between the AVN conduction time and the timing of a premature stimulus (conduction curve) is consistent with experimental data. After premature stimulation, atrioventricular nodal reentry could occur. After slow pathway ablation or block of the L-type Ca(2+) current, atrioventricular nodal reentry was abolished. During atrial fibrillation, the AVN limited the number of action potentials transmitted to the ventricle. In the absence of SAN pacemaking, the inferior nodal extension acted as the pacemaker. In conclusion, we have developed what we believe is the first detailed mathematical model of the AVN and it shows the typical physiological and pathophysiological characteristics of the tissue. The model can be used as a tool to analyze the complex structure and behavior of the AVN.
The original paper reference is cited below:
One-dimensional mathematical model of the atrioventricular node including atrio-nodal, nodal, and nodal-his cells, S. Inada, J.C. Hancox, H. Zhang and M.R. Boyett, 2009, Biophysical Journal, 97, 2117-2127. PubMed ID: 19843444